Complex: BMI1-CBX8-MLLT3-RING1 complex
Species: Homo sapiens
Database: CORUM
Description: MLLT3 (AF9) associates with components of the Polycomb group (PcG) PRC1 complex, including CBX8, BMI1, RING1B and RING1A. The association between AF9–CBX8 affects ENaCa gene expression. MLLT3 (AF9) and CBX8 are found within a 300-400 kDa complex
Functions: regulation of DNA-templated transcription
Cell line: HEK293T cells
Purification: anti tag coimmunoprecipitation; molecular sieving
Reference: PMID 23891621

Subunits (4):
- BMI1 (BMI1 proto-oncogene, polycomb ring finger): Polycomb complex protein BMI-1
- CBX8 (chromobox 8): Chromobox protein homolog 8
- MLLT3 (MLLT3 super elongation complex subunit): Protein AF-9
- RING1 (ring finger protein 1): E3 ubiquitin-protein ligase RING1
